(11Z,14Z,17Z,20Z,23Z)-Hexacosapentaenoyl-CoA
KEGG compound C21949

## Properties
* Formula: C47H76N7O17P3S
* Exact mass: 1135.4231
* Mol weight: 1136.13

## Pathways
* Biosynthesis of unsaturated fatty acids (map01040)
* Fatty acid metabolism (map01212)

## Classification
* Lipids > FA  Fatty acyls > FA07 Fatty esters > FA0705 Fatty acyl CoAs

## Cross-references
* PubChem: 376218982
